Methyl methanethiosulfonate
Organism: Homo sapiens

Receptors in cell-cell communication lists:
1. PGR (Progesterone receptor): listed by MetaLinksDB; metabolite inhibition; score 700